FZR1 (fizzy and cell division cycle 20 related 1)
Homo sapiens, PhosphoSitePlus regulatory sites

Protein type: UBIQUITIN LIGASE; Ubiquitin conjugating system
UniProt: Q9UM11

Modified sites with a known effect (10):
- T32 phosphorylation: TEMRRTLtPASSPVS | function: protein stabilization | note: AURKA stabilization | PMID 30498084
- S36 phosphorylation: RTLTPASsPVSSPSK | function: protein stabilization | note: AURKA stabilization | PMID 30498084
- S39 O-GlcNAc: TPASSPVsSPSKHGD | function: activity, induced; molecular association, regulation | protein binding: CDC27 (induced) | note: promotes the interaction between FZR1 and APC/C subunits, enhances APC/C activity | PMID 27080259
- S40 O-GlcNAc: PASSPVSsPSKHGDR | function: activity, induced; molecular association, regulation | protein binding: CDC27 (induced) | note: promotes the interaction between FZR1 and APC/C subunits, enhances APC/C activity | PMID 27080259
- S40 phosphorylation: PASSPVSsPSKHGDR | function: protein stabilization; molecular association, regulation; activity, inhibited; phosphorylation | process: apoptosis, induced | protein binding: APC (disrupted); CDC27 (disrupted); APC1 (disrupted); CDC23 (disrupted) | note: inhibits cyclin B1 degradation; O-GlcNAcylation of FZR1 antagonizes its phosphorylation ; AURKA stabilization | PMID 18818692; 26083744; 26150388; 27080259; 30498084
- S42 O-GlcNAc: SSPVSSPsKHGDRFI | function: activity, induced; molecular association, regulation | protein binding: CDC27 (induced) | note: promotes the interaction between FZR1 and APC/C subunits, enhances APC/C activity | PMID 27080259
- T121 phosphorylation: DRRLQPStPEKKGLF | function: protein stabilization; activity, inhibited | process: apoptosis, induced | note: inhibits cyclin B1 degradation; AURKA stabilization | PMID 18818692; 30498084
- K135 acetylation: FTYSLSTkRSSPDDG | function: protein stabilization | note: SIRT6 deacetylates and promotes degradation of FZR1 by ubiquitylation. | PMID 34244565
- S151 phosphorylation: DVSPYSLsPVSNKSQ | function: protein stabilization; molecular association, regulation; activity, inhibited | process: cell cycle regulation | protein binding: APC1 (disrupted); CDC23 (disrupted) | PMID 26083744; 29084198; 30498084
- S163 phosphorylation: KSQKLLRsPRKPTRK | function: protein stabilization; molecular association, regulation; activity, inhibited | process: apoptosis, induced | protein binding: APC1 (disrupted); CDC23 (disrupted) | note: inhibits cyclin B1 degradation; AURKA stabilization | PMID 18818692; 26083744; 30498084
